Equation: [phosphate](n+1) + n H2O = (n+1) phosphate + n H(+)
Left side:
- [phosphate](n+1): POLYMER:14280; formula HO(O3P)n+1, charge (-1)(-1)n+1; polymer of CHEBI:16838
- n x H2O [water]: CHEBI:15377; formula H2O, charge 0; SMILES O
Right side:
- n+1 x phosphate [hydrogenphosphate]: CHEBI:43474; formula HO4P, charge -2; SMILES O=P([O-])([O-])O
- n x H(+) [hydron]: CHEBI:15378; formula H, charge 1; SMILES [H+]
Status: approved, chemically balanced.

Enzymes curated in Swiss-Prot (15 proteins, 13 organisms):
- Homo sapiens (Human): NUDT3 (O95989; experimental; PMID:34788624)
- Rattus norvegicus (Rat): Nudt3 (Q566C7; experimental; PMID:34788624)
- Saccharomyces cerevisiae (strain ATCC 204508 / S288c) (Baker's yeast): PPN2 (P40152; physiological direction left-to-right; experimental; PMID:28302909, PMID:31175919); PPN1 (Q04119; physiological direction left-to-right; experimental; PMID:15792812, PMID:31175919); DDP1 (Q99321; physiological direction left-to-right; experimental; PMID:31175919)
- Bos taurus (Bovine): NUDT3 (A2VE79; by similarity)
- Candida glabrata (strain ATCC 2001 / BCRC 20586 / JCM 3761 / NBRC 0622 / NRRL Y-65 / CBS 138) (Yeast) (Nakaseomyces glabratus): PPN1 (Q6FMQ0; by similarity)
- Cryptococcus deneoformans (strain JEC21 / ATCC MYA-565) (Cryptococcus neoformans var. neoformans serotype D): PPN1 (Q5KH67; by similarity)
- Debaryomyces hansenii (strain ATCC 36239 / CBS 767 / BCRC 21394 / JCM 1990 / NBRC 0083 / IGC 2968) (Yeast) (Torulaspora hansenii): PPN1 (Q6BKG0; by similarity)
- Eremothecium gossypii (strain ATCC 10895 / CBS 109.51 / FGSC 9923 / NRRL Y-1056) (Yeast) (Ashbya gossypii): PPN1 (Q756F2; by similarity)
- Kluyveromyces lactis (strain ATCC 8585 / CBS 2359 / DSM 70799 / NBRC 1267 / NRRL Y-1140 / WM37) (Yeast) (Candida sphaerica): PPN1 (Q6CWT7; by similarity)
- Mus musculus (Mouse): Nudt3 (Q9JI46; by similarity)
- Neurospora crassa (strain ATCC 24698 / 74-OR23-1A / CBS 708.71 / DSM 1257 / FGSC 987): epp-1 (Q9P3S1; by similarity)
- Schizosaccharomyces pombe (strain 972 / ATCC 24843) (Fission yeast): ppn1 (Q9C1W8; by similarity)
- Yarrowia lipolytica (strain CLIB 122 / E 150) (Yeast) (Candida lipolytica): PPN1 (Q6CEE7; by similarity)

Literature: PMID:11447286, PMID:8900207

Enzyme classification: EC 3.6.1.10, endopolyphosphatase
Gene Ontology function: GO:0000298 endopolyphosphatase activity
Cross-references: MetaCyc ENDOPOLYPHOSPHATASE-RXN; KEGG R00001
Rhea entry RHEA:22452.
